MNXR134032: beta-galactosidase

Reaction: alpha-D-galactose 6-phosphate (MNXM1103987) + 4-nitrophenol (MNXM526) = p-Nitrophenyl beta-D-galactopyranoside 6-phosphate (MNXM168775) + H2O (WATER)
Not balanced or not checked.
EC numbers: 3.2.1.23 (beta-galactosidase); 3.2.1.85 (6-phospho-beta-galactosidase); 3.2.1.86 (6-phospho-beta-glucosidase)

The same reaction in each source database:
- SABIO-RK 9824: H2O + p-Nitrophenyl beta-D-galactopyranoside 6-phosphate = D-Galactose 6-phosphate + p-Nitrophenol
